# APOB, apolipoprotein B (Homo sapiens)

Lipid-related gene in the LIPID MAPS Proteome Database (LMP000974). Gene ID 338. UniProt P04114.

Synonyms: FLDB; LDLCQ4
Alternate names: apolipoprotein B-100; apoB-48; apoB-100; apo B-100; mutant Apo B 100; apolipoprotein B48; apolipoprotein B (including Ag(x) antigen)
Map Location: 2p24-p23
Summary: This gene product is the main apolipoprotein of chylomicrons and low density lipoproteins. It occurs in plasma as two main isoforms, apoB-48 and apoB-100: the former is synthesized exclusively in the gut and the latter in the liver. The intestinal and the hepatic forms of apoB are encoded by a single gene from a single, very long mRNA. The two isoforms share a common N-terminal sequence. The shorter apoB-48 protein is produced after RNA editing of the apoB-100 transcript at residue 2180 (CAA->UAA), resulting in the creation of a stop codon, and early translation termination. Mutations in this gene or its regulatory region cause hypobetalipoproteinemia, normotriglyceridemic hypobetalipoproteinemia, and hypercholesterolemia due to ligand-defective apoB, diseases affecting plasma cholesterol and apoB levels. [provided by RefSeq, Jul 2008]
Disease: Familial ligand-defective apolipoprotein B-100 (FDB) [MIM
Disease: Hypobetalipoproteinemia, familial, 1 (FHBL1) [MIM
Disease: Note=Defects in APOB associated with defects in other genes (polygenic) can contribute to hypocholesterolemia.
Function: Apolipoprotein B is a major protein constituent of chylomicrons (apo B-48), LDL (apo B-100) and VLDL (apo B-100). Apo B-100 functions as a recognition signal for the cellular binding and internalization of LDL particles by the apoB/E receptor.
Induction: Up-regulated in response to enterovirus 71 (EV71) infection (at protein level).
Ptm: Palmitoylated; structural requirement for proper assembly of the hydrophobic core of the lipoprotein particle.
Similarity: Contains 1 vitellogenin domain. {ECO
Subcellular Location: Cytoplasm . Secreted .
Subunit: Interacts with PCSK9.
KEGG pathways: Fat digestion and absorption; Vitamin digestion and absorption
Reactome pathways: Scavenging by Class H Receptors
GO function: cholesterol transporter activity (IMP); heparin binding (IDA); lipase binding (IPI); low-density lipoprotein particle receptor binding (IMP); phospholipid binding (IDA)
GO process: artery morphogenesis (IEA); blood coagulation (TAS); cellular response to prostaglandin stimulus (IEA); cellular response to tumor necrosis factor (IEA); cholesterol efflux (IEA); cholesterol homeostasis (IMP); cholesterol metabolic process (IMP); cholesterol transport (IMP); fertilization (IEA); in utero embryonic development (IEA); leukocyte migration (TAS); lipoprotein biosynthetic process (IEA); lipoprotein catabolic process (IEA); lipoprotein metabolic process (TAS); lipoprotein transport (IEA); low-density lipoprotein particle clearance (IMP); low-density lipoprotein particle remodeling (IMP); nervous system development (IEA); phototransduction, visible light (TAS); positive regulation of cholesterol storage (IDA); positive regulation of lipid storage (IDA); positive regulation of macrophage derived foam cell differentiation (IDA); post-embryonic development (IEA); receptor-mediated endocytosis (TAS); regulation of cholesterol biosynthetic process (IEA); response to carbohydrate (IEA); response to lipopolysaccharide (IEA); response to selenium ion (IEA); response to virus (IEP); retinoid metabolic process (TAS); small molecule metabolic process (TAS); sperm motility (IEA); spermatogenesis (IEA); triglyceride catabolic process (IEA); triglyceride mobilization (IEA); very-low-density lipoprotein particle assembly (IC)
GO component: Golgi apparatus (IDA); actin cytoskeleton (IDA); chylomicron (IDA); chylomicron remnant (TAS); clathrin-coated endocytic vesicle membrane (TAS); cytoplasm (IDA); cytosol (TAS); early endosome (TAS); endocytic vesicle lumen (TAS); endoplasmic reticulum lumen (TAS); endoplasmic reticulum membrane (TAS); endosome lumen (TAS); endosome membrane (TAS); extracellular region (TAS); extracellular space (ISS); extracellular vesicular exosome (IDA); intermediate-density lipoprotein particle (IDA); intracellular membrane-bounded organelle (TAS); low-density lipoprotein particle (IDA); mature chylomicron (IDA); plasma membrane (IDA); very-low-density lipoprotein particle (IDA)
Domains: Apolipoprotein B100 C-terminal; Armadillo-type fold; Lipid transport protein, N-terminal; Lipid transport protein, beta-sheet shell; Lipid transport, open beta-sheet; Vitellinogen, beta-sheet N-terminal; Vitellinogen, open beta-sheet; Vitellinogen, open beta-sheet, subdomain 1; Vitellinogen, open beta-sheet, subdomain 2; Vitellinogen, superhelical